IDH3B: pathway-derived functional interactions
Reactome functional interaction network. Organism: Homo sapiens.

- IDH3B is functionally linked, without direction, to [same complex] IDH3A, IDH3G.